Pathway figure: The role of aPKC in the estradiol-induced signaling complex
Paper: Role of Atypical Protein Kinase C in Estradiol-Triggered G1/S Progression of MCF-7 Cells. Gabriella Castoria, et al. Mol Cell Biol. 2004 Sep;24(17):7643-7653. PMC506976, F7

Caption: Model of the role of aPKC in the estradiol-induced signaling complex. PKCζ, activated by the p85-associated PI 3-kinase, induces recruitment of Ras to the ERα/Src/p85/PKCζ complex and allows Ras stimulation by the Src/Shc-SOS pathway. Activation of PI 3-kinase- and Ras-dependent kinase cascades leads to increased cyclin D1 transcription and decreased p27 nuclear localization, respectively. These events are required for the G1/S transition of MCF-7 cells.
